Curated chemical-gene interactions, Comparative Toxicogenomics Database
Organism: Mus musculus

The compound results in increased expression of mRNA:
- Errfi1 (PMID 25851902)

The compound results in decreased expression of mRNA:
- Mafa (PMID 25851902)

Interactions in context:
- the compound inhibits the reaction [Glucose results in increased secretion of INS1 protein] (PMID 25851902)

Effects on cell and tissue processes:
- the compound results in decreased positive regulation of insulin secretion involved in cellular response to glucose stimulus, in Islets of Langerhans (PMID 25851902)

Compound: mercaptosteroid 4 (MeSH C000600816)
